Cellular defense mechanisms induced by IPNV infection in CHSE-214 cells
Interferon Regulatory Factor-1 (IRF-1) Is Involved in the Induction of Phosphatidylserine Receptor (PSR) in Response to dsRNA Virus Infection and Contributes to Apoptotic Cell Clearance in CHSE-214 Cell. Hsin-Chia Kung, et al. Int J Mol Sci. 2014 Oct;15(10):19281-19306. PMC4227274, Figure 9

The cellular defense mechanisms induced by IPNV infection in CHSE-214 cells. After IPNV infection, two cellular defense mechanisms are induced: One is the apoptosis pathway, the other is the interferon pathway. Apoptosis is induced in some CHSE-214 cells via the caspase pathway and the transfer of PS from the inner to the outer cellular membrane. The exposed PS acts as an engulfment signal to induce PSR in neighboring cells via IRF-1 regulation. PSR is located on the surface of the neighboring cell and recognizes the exposed PS on the apoptotic cell. PSR-PS binding promotes the clearance of the apoptotic cell and inhibits viral replication to promote anti-viral effects. The up and down red arrows indicate the genes which were up-regulated or down-regulated by IPNV infection respectively.

Possible Homo sapiens genes, matched automatically to the figure's text: TLR3, BAD, STAT1
